Possible Homo sapiens genes, matched automatically to the figure's text: IL1B, MMP2, MMP9, CXCL12, LOX, PIGF, CCL2, IGF1, IL33, IL25, TSLP, IL4, EOS, CD4

Caption: Molecular Mechanisms of Breast Cancer Metastasis, Drug Resistance, and Target Organ Selection.A Breast cancer cells acquire both intrinsic and adaptive drug resistance during metastasis through genetic mutations, clonal selection, and therapy-induced adaptations, complicating treatment strategies. B Tumor-Derived Factors. Direct Factors: VEGF, PlGF, TGF-β, MMP9, and exosomes promote angiogenesis, cell migration, and microenvironment remodeling, facilitating metastatic niche formation in target organs. Indirect Factors: MMP2, HIF-1α, CXCL1/CXCL12, and neutrophils enhance invasiveness and immune evasion, supporting metastasis across multiple organs. C Brain Metastasis: Breakdown of the blood-brain barrier, mediated by CXCL12, VEGF, and exosomes, promotes tumor cell colonization and angiogenesis in the brain. D Lung Metastasis: VEGF, MMP9, and LOX drive angiogenesis, extracellular matrix degradation, and cell adhesion, promoting tumor growth and dissemination in the lungs. E Bone Metastasis: Tumor cells trigger bone destruction via the RANKL-RANK signaling pathway and TGF-β release, creating a vicious cycle that accelerates bone metastasis. F Liver Metastasis: HIF-1α, VEGF, and CXCL12 foster fibrosis, immune modulation, and angiogenesis, facilitating tumor colonization and growth in the liver
Paper: Metabolic reprogramming and therapeutic resistance in primary and metastatic breast cancer. Shan Liu, et al. Mol Cancer. 2024;23(NA). PMC11580516, F4
Pathway figure: Molecular Mechanisms of Breast Cancer Metastasis, Drug Resistance, and Target Organ Selection
